Pathway figure: Different contrast groups activated ‘Plant-pathogen interaction pathway’ pathway
Paper: Synergistic alleviation effects of salt-tolerant plant growth-promoting rhizobacteria and hydrogen-rich water on salt stress in Pennisetum giganteum
. Shaohua Chu, et al. Front Plant Sci. 2025;16(NA). PMC12605088, F6
Possible Homo sapiens genes, matched automatically to the figure's text: RPS2

Caption: Different contrast groups activated ‘Plant-pathogen interaction pathway’ pathway. RPM1/2 disease resistance proteins initiate HR signaling pathway
